iKS1317 (BioModels BIOMD0000001087): Reactions with no subsystem (part 5 of 5)
Organism: an unnamed organism
574 reactions and 365 genes.

441. Maltodextrin phosphorylase (maltoheptaose), EC 2.4.1.1
   Maltoheptaose + Phosphate <=> D-Glucose 1-phosphate + Maltohexaose  (cytoplasm)
   Genes: SCO5444

442. Amylomaltase (maltohexaose), EC 2.4.1.25
   Maltose + Maltohexaose => D-Glucose + Maltoheptaose  (cytoplasm)
   Genes: SC8E4A.19c

443. Maltodextrin glucosidase (maltoheptaose), EC 3.2.1.20
   H2O + Maltoheptaose => D-Glucose + Maltohexaose  (cytoplasm)
   Genes: SC1A8A.14 or SCO2228 or SCH63.27 or aglA

444. Maltodextrin glucosidase (maltohexaose), EC 3.2.1.20
   H2O + Maltohexaose => D-Glucose + Maltopentaose  (cytoplasm)
   Genes: SC1A8A.14 or SCO2228 or SCH63.27 or aglA

445. Amylomaltase (maltopentaose), EC 2.4.1.25
   Maltose + Maltopentaose => D-Glucose + Maltohexaose  (cytoplasm)
   Genes: SC8E4A.19c

446. Maltodextrin glucosidase (maltopentaose), EC 3.2.1.20, 3.2.1.74
   H2O + Maltopentaose => D-Glucose + Maltotetraose  (cytoplasm)
   Genes: SC1A8A.14 or SCO2228 or SCH63.27 or aglA

447. Amylomaltase (maltotetraose), EC 2.4.1.25
   Maltose + Maltotetraose => D-Glucose + Maltopentaose  (cytoplasm)
   Genes: SC8E4A.19c

448. Maltodextrin glucosidase (maltotetraose)
   H2O + Maltotetraose => D-Glucose + Maltotriose  (cytoplasm)
   Genes: SC1A8A.14 or SCO2228 or SCH63.27 or aglA

449. Amylomaltase (maltotriose), EC 2.4.1.25
   Maltose + Maltotriose => D-Glucose + Maltotetraose  (cytoplasm)
   Genes: SC8E4A.19c

450. Maltodextrin glucosidase (maltotriose), EC 3.2.1.20
   H2O + Maltotriose => D-Glucose + Maltose  (cytoplasm)
   Genes: SC1A8A.14 or SCO2228 or SCH63.27 or aglA

451. glycogen debranching enzyme (bglycogen -> glycogen), EC 2.4.1.18
   branching glycogen => Glycogen  (cytoplasm)
   Genes: glgX or SCO5456 or SCO6082

452. glycogen phosphorylase, EC 2.4.1.1
   Glycogen + Phosphate => D-Glucose 1-phosphate  (cytoplasm)
   Genes: SCO5444

453. histidinol dehydrogenase, EC 1.1.1.23
   H2O + L-Histidinol + 2 Nicotinamide adenine dinucleotide => 3 H+ + L-Histidine + 2 Nicotinamide adenine dinucleotide - reduced  (cytoplasm)
   Genes: hisD

454. coelichelin Fe-loading reaction (spontaneaous)
   Coelichelin (unloaded) + Fe3+ => Ferricoelichelin  (extracellular)
   Genes: none (spontaneous)

455. ferricoelichelin reductase
   Flavin adenine dinucleotide reduced + 2 Ferricoelichelin => 2 Coelichelin (unloaded) + Flavin adenine dinucleotide oxidized + 2 Fe2+ + 2 H+  (cytoplasm)

456. iron-sulfur cluster repair
   [3Fe-4S] damaged iron-sulfur cluster + Fe2+ => [4Fe-4S] iron-sulfur cluster  (cytoplasm)

457. iron-sulfur cluster damage (peroxide, spontaneous)
   2 [4Fe-4S] iron-sulfur cluster + Hydrogen peroxide + 2 H+ => 2 [3Fe-4S] damaged iron-sulfur cluster + 2 Fe3+ + 2 H2O  (cytoplasm)
   Genes: none (spontaneous)

458. Fe(III) reduction
   Flavin adenine dinucleotide reduced + 2 Fe3+ => Flavin adenine dinucleotide oxidized + 2 Fe2+ + 2 H+  (cytoplasm)

459. SUF [2Fe-2S] Synthesis
   ATP + Flavin adenine dinucleotide reduced + 2 Fe2+ + H2O + SufBCD scaffold complex + 2 SufSE with bound sulfur => ADP + Flavin adenine dinucleotide oxidized + 7 H+ + Phosphate + SufBCD with bound [2Fe-2S] cluster + 2 SufSE sulfur acceptor complex  (cytoplasm)
   Genes: SCC22.07c and SCC22.04c and SCC22.06c and SCC22.03c

460. SUF [2Fe-2S] Synthesis II
   ATP + Flavin adenine dinucleotide reduced + 2 Fe2+ + H2O + SufBCD with bound [2Fe-2S] cluster + 2 SufSE with bound sulfur => ADP + Flavin adenine dinucleotide oxidized + 7 H+ + Phosphate + SufBCD with two bound [2Fe-2S] clusters + 2 SufSE sulfur acceptor complex  (cytoplasm)
   Genes: SCC22.07c and SCC22.04c and SCC22.06c and SCC22.03c

461. SUF [4Fe-4S] Reduction
   Flavin adenine dinucleotide reduced + 2 H+ + SufBCD with two bound [2Fe-2S] clusters => Flavin adenine dinucleotide oxidized + SufBCD with bound [4Fe-4S] cluster  (cytoplasm)
   Genes: SCC22.07c and SCC22.04c and SCC22.06c

462. SUF [4Fe-4S] Transfer
   4 H+ + SufBCD with bound [4Fe-4S] cluster => [4Fe-4S] iron-sulfur cluster + SufBCD scaffold complex  (cytoplasm)
   Genes: SCC22.07c and SCC22.04c and SCC22.06c

463. iron-sulfur cluster damage (nitrous oxide, spontaneous)
   2 [4Fe-4S] iron-sulfur cluster + 2 H+ + 2 Nitric oxide => 2 [3Fe-4S] damaged iron-sulfur cluster + 2 Fe3+ + H2O + Nitrous oxide  (cytoplasm)
   Genes: none (spontaneous)

464. Lipoate synthase
   [4Fe-4S] iron-sulfur cluster + 2 S-Adenosyl-L-methionine + Nicotinamide adenine dinucleotide + Protein N6-(octanoyl)lysine => [2Fe-2S] iron-sulfur cluster + 2 5'-Deoxyadenosine + 2 Fe2+ + Protein N6-(lipoyl)lysine + 2 L-Methionine + Nicotinamide adenine dinucleotide - reduced  (cytoplasm)
   Genes: SCO2194

465. ferroxidase, EC 1.16.3.1
   4 Fe2+ + 4 H+ + O2 => 4 Fe3+ + 2 H2O  (cytoplasm)
   Genes: (SCE36.06 and SCE36.07) and SC4C6.22

466. SUF [2Fe-2S] regeneration
   [2Fe-1S] desulfurated iron-sulfur cluster + ATP + H2O + SufBCD scaffold complex + SufSE with bound sulfur => ADP + 5 H+ + Phosphate + SufBCD with bound [2Fe-2S] cluster + SufSE sulfur acceptor complex  (cytoplasm)
   Genes: SCC22.07c and SCC22.04c and SCC22.06c and SCC22.03c

467. SUF [2Fe-2S] Transfer
   4 H+ + SufBCD with bound [2Fe-2S] cluster => [2Fe-2S] iron-sulfur cluster + SufBCD scaffold complex  (cytoplasm)
   Genes: SCC22.07c and SCC22.04c and SCC22.06c

468. SUF Cysteine desulfuration
   L-Cysteine + SufSE sulfur acceptor complex => L-Alanine + SufSE with bound sulfur  (cytoplasm)
   Genes: SCC22.03c

469. ferricoelichelin reductase
   2 Ferricoelichelin + Reduced FMN => 2 Coelichelin (unloaded) + 2 Fe2+ + FMN + 2 H+  (cytoplasm)

470. Cuprous Oxidase (Cu+1)
   4 Cu+ + 4 H+ + O2 => 4 Cu2+ + 2 H2O  (cytoplasm)
   Genes: (SCE36.06 and SCE36.07) and SC4C6.22

471. desferrioxamine B Fe-loading reaction (spontaneaous)
   Fe3+ + Ferrioxamine B (unloaded) => Ferrioxamine B  (extracellular)
   Genes: none (spontaneous)

472. ferrioxamine B reductase
   Flavin adenine dinucleotide reduced + 2 Ferrioxamine B => Flavin adenine dinucleotide oxidized + 2 Fe2+ + 2 Ferrioxamine B (unloaded) + 2 H+  (cytoplasm)

473. ferrioxamine B reductase
   2 Ferrioxamine B + Reduced FMN => 2 Fe2+ + 2 Ferrioxamine B (unloaded) + FMN + 2 H+  (cytoplasm)

474. desferrioxamine E Fe-loading reaction (spontaneaous)
   Fe3+ + Ferrioxamine E (unloaded) => Ferrioxamine E  (extracellular)
   Genes: none (spontaneous)

475. ferrioxamine E reductase
   Flavin adenine dinucleotide reduced + 2 Ferrioxamine E => Flavin adenine dinucleotide oxidized + 2 Fe2+ + 2 Ferrioxamine E (unloaded) + 2 H+  (cytoplasm)

476. ferrioxamine E reductase
   2 Ferrioxamine E + Reduced FMN => 2 Fe2+ + 2 Ferrioxamine E (unloaded) + FMN + 2 H+  (cytoplasm)

477. Hydrogen sulfide oxidation
   Hydrogen sulfide + 2 O2 => 2 H+ + Sulfate  (cytoplasm)
   Genes: none (spontaneous)

478. Sulfate adenyltransferase, EC 2.7.7.4
   ATP + GTP + H2O + Sulfate => Adenosine 5'-phosphosulfate + GDP + Phosphate + Diphosphate  (cytoplasm)
   Genes: SCO6097 and SCO6098

479. 3-hydroxyacyl-CoA dehydrogenase (3-oxooctadecanoyl-CoA), EC 1.1.1.35
   3-Oxooctadecanoyl-CoA + H+ + Nicotinamide adenine dinucleotide - reduced <=> (S)-3-Hydroxyoctadecanoyl-CoA + Nicotinamide adenine dinucleotide  (cytoplasm)
   Genes: SC5F2A.15

480. Malonyl-ACP decarboxylase, EC 4.1.1.87
   H+ + Malonyl-[acyl-carrier protein] => Acetyl-ACP + CO2  (cytoplasm)
   Genes: SCO0548

481. murein D,D-carboxypeptidase (murein5p3p), EC 3.4.16.4
   H2O + two linked disacharide pentapeptide and tripeptide murein units (uncrosslinked, middle of chain) => D-Alanine + two linked disacharide tetrapeptide and tripeptide murein units (uncrosslinked, middle of chain)  (cytoplasm)
   Genes: SCO2090 or SCO2608 or SCE9.15c or SCO3811 or SCD6.17c or SC5G8.15c or SC9B2.18c or SC4G1.16c or SCBAC25F8.13c

482. D-alanine-D-lactate ligase, EC 6.1.2.1
   D-Alanine + ATP + D-Lactate => ADP + D-Alanyl-D-lactate + H+ + Phosphate  (cytoplasm)
   Genes: vanB

483. glycerol techoic acid synthesis (D-ala, n=25)
   N-Acetyl-D-glucosamine + 25 D-Alanine + 25 ATP + 25 CDPglycerol + UDP-N-acetyl-D-mannosamine => 25 AMP + 25 CMP + glycerol teichoic acid (n=25), unlinked, D-ala substituted + 26 H+ + 25 Diphosphate + UDP  (cytoplasm)

484. murein polymerizing transglycosylase
   2 Undecaprenyl-diphospho-N-acetylmuramoyl-(N-acetylglucosamine)-L-ala-D-glu-meso-2,6-diaminopimeloyl-D-ala-D-ala => 2 H+ + two linked disacharide pentapeptide murein units (uncrosslinked, middle of chain) + 2 Undecaprenyl diphosphate  (cytoplasm)
   Genes: (SCH69.17 or SC6G9.32) and (SCC61A.30 or SCH24.16c)

485. murein crosslinking transpeptidase 1A:(A2pm->D-ala)
   two linked disacharide pentapeptide murein units (uncrosslinked, middle of chain) => D-Alanine + two disacharide linked murein units, pentapeptide crosslinked tetrapeptide (A2pm->D-ala) (middle of chain)  (cytoplasm)
   Genes: SCH69.17 or SC6G9.32 or SCO2608 or SCO2090

486. murein D,D-carboxypeptidase (murein5px4p), EC 3.4.16.4
   H2O + two disacharide linked murein units, pentapeptide crosslinked tetrapeptide (A2pm->D-ala) (middle of chain) => D-Alanine + two disacharide linked murein units, tetrapeptide corsslinked tetrapeptide (A2pm->D-ala) (middle of chain)  (cytoplasm)
   Genes: SCO2090 or SCO2608 or SCE9.15c or SCO3811 or SCD6.17c or SC5G8.15c or SC9B2.18c or SC4G1.16c or SCBAC25F8.13c

487. murein D,D-endopeptidase (murein4px4p)
   H2O + two disacharide linked murein units, tetrapeptide corsslinked tetrapeptide (A2pm->D-ala) (middle of chain) => two linked disacharide tetrapeptide murein units (uncrosslinked, middle of chain)  (cytoplasm)
   Genes: SC9B2.18c or SCD6.17c

488. murein D,D-endopeptidase (murein5px4p)
   H2O + two disacharide linked murein units, pentapeptide crosslinked tetrapeptide (A2pm->D-ala) (middle of chain) => two linked disacharide pentapeptide and tetrapeptide murein units (uncrosslinked, middle of chain)  (cytoplasm)
   Genes: SC9B2.18c or SCD6.17c

489. murein D,D-carboxypeptidase (murein5p4p), EC 3.4.16.4
   H2O + two linked disacharide pentapeptide and tetrapeptide murein units (uncrosslinked, middle of chain) => D-Alanine + two linked disacharide tetrapeptide murein units (uncrosslinked, middle of chain)  (cytoplasm)
   Genes: SCO2090 or SCO2608 or SCE9.15c or SCO3811 or SCD6.17c or SC5G8.15c or SC9B2.18c or SC4G1.16c or SCBAC25F8.13c

490. murein crosslinking transpeptidase 1B:(A2pm->A2pm)
   two linked disacharide pentapeptide murein units (uncrosslinked, middle of chain) => D-Alanyl-D-alanine + two disacharide linked murein units, pentapeptide corsslinked tripeptide (A2pm->A2pm) (middle of chain)  (cytoplasm)
   Genes: SCH69.17 or SC6G9.32

491. D-alanine-D-alanine dipeptidase, EC 3.4.13.22
   D-Alanyl-D-alanine + H2O => 2 D-Alanine  (cytoplasm)
   Genes: SCO1396 or SCO2328 or SC66T3.07

492. murein D,D-carboxypeptidase (murein5p5p), EC 3.4.16.4
   H2O + two linked disacharide pentapeptide murein units (uncrosslinked, middle of chain) => D-Alanine + two linked disacharide pentapeptide and tetrapeptide murein units (uncrosslinked, middle of chain)  (cytoplasm)
   Genes: SCO2090 or SCO2608 or SCE9.15c or SCO3811 or SCD6.17c or SC5G8.15c or SC9B2.18c or SC4G1.16c or SCBAC25F8.13c

493. murein polymerizing transglycosylase 2 (three linked units)
   two linked disacharide pentapeptide murein units (uncrosslinked, middle of chain) + Undecaprenyl-diphospho-N-acetylmuramoyl-(N-acetylglucosamine)-L-ala-D-glu-meso-2,6-diaminopimeloyl-D-ala-D-ala => H+ + three linked disacharide pentapeptide murein units (uncrosslinked, middle of chain) + Undecaprenyl diphosphate  (cytoplasm)
   Genes: (SCH69.17 or SC6G9.32) and (SCC61A.30 or SCH24.16c)

494. murein crosslinking transpeptidase 1A:(A2pm->D-ala)
   three linked disacharide pentapeptide murein units (uncrosslinked, middle of chain) => 2 D-Alanine + three disacharide linked murein units (pentapeptide crosslinked tetrapeptide (A2pm->D-ala) tetrapeptide corsslinked tetrapeptide (A2pm->D-ala)) (middle of chain)  (cytoplasm)
   Genes: SCH69.17 or SC6G9.32 or SCO2608 or SCO2090

495. murein D,D-carboxypeptidase (murein5px4px4p), EC 3.4.16.4
   H2O + three disacharide linked murein units (pentapeptide crosslinked tetrapeptide (A2pm->D-ala) tetrapeptide corsslinked tetrapeptide (A2pm->D-ala)) (middle of chain) => D-Alanine + three disacharide linked murein units (tetrapeptide crosslinked tetrapeptide (A2pm->D-ala) & tetrapeptide corsslinked tetrapeptide (A2pm->D-ala)) (middle of chain)  (cytoplasm)
   Genes: SCO2090 or SCO2608 or SCE9.15c or SCO3811 or SCD6.17c or SC5G8.15c or SC9B2.18c or SC4G1.16c or SCBAC25F8.13c

496. murein D,D-endopeptidase (murein4px4px4p)
   H2O + three disacharide linked murein units (tetrapeptide crosslinked tetrapeptide (A2pm->D-ala) & tetrapeptide corsslinked tetrapeptide (A2pm->D-ala)) (middle of chain) => three disacharide linked murein units (tetrapeptide crosslinked tetrapeptide (A2pm->D-ala), one uncrosslinked tetrapaptide) (middle of chain)  (cytoplasm)
   Genes: SC9B2.18c or SCD6.17c

497. tetrapeptide L,D-carboxypeptidase
   L-alanine-D-glutamate-meso-2,6-diaminoheptanedioate-D-alanine + H2O => L-alanine-D-glutamate-meso-2,6-diaminoheptanedioate + D-Alanine  (cytoplasm)
   Genes: SC9C7.25

498. L-alanyl-gamma-D-glutamyl-meso-diaminopimelate hydrolase
   L-alanine-D-glutamate-meso-2,6-diaminoheptanedioate + H2O => meso-2,6-Diaminoheptanedioate + L-alanine-D-glutamate  (cytoplasm)
   Genes: SCC54.08c

499. N-Acetyl-D-glucosamine(anhydrous)N-Acetylmuramyl-tetrapeptide L,D-carboxypeptidase
   N-Acetyl-D-glucosamine(anhydrous)N-Acetylmuramyl-tetrapeptide + H2O => D-Alanine + N-Acetyl-D-glucosamine(anhydrous)N-Acetylmuramyl-tripeptide  (cytoplasm)
   Genes: SC9C7.25

500. anhydrous-N-Acetylmuramyl-tetrapeptide L,D-carboxypeptidase
   1,6-anhydrous-N-Acetylmuramyl-tetrapeptide + H2O => D-Alanine + 1,6-anhydrous-N-Acetylmuramyl-tripeptide  (cytoplasm)
   Genes: SC9C7.25

501. 1,6-anhydrous-N-Acetylmuramate kinase
   1,6-anhydrous-N-Acetylmuramate + ATP + H2O => N-acetylmuramate 6-phosphate + ADP + H+  (cytoplasm)
   Genes: anmK

502. murein D,D-endopeptidase (murein3px4p)
   H2O + two disacharide linked murein units, tripeptide crosslinked tetrapeptide (A2pm->D-ala) (middle of chain) => two linked disacharide tetrapeptide and tripeptide murein units (uncrosslinked, middle of chain)  (cytoplasm)
   Genes: SC9B2.18c or SCD6.17c

503. UDP-N-acetylmuramoyl-L-alanyl-D-gamma-glutamyl-meso-2,6-diaminopimelate-D-alanine L,D-carboxypeptidase
   H2O + UDP-N-acetylmuramoyl-L-alanyl-D-gamma-glutamyl-meso-2,6-diaminopimelate-D-alanine => D-Alanine + UDP-N-acetylmuramoyl-L-alanyl-D-gamma-glutamyl-meso-2,6-diaminopimelate  (cytoplasm)
   Genes: SC9C7.25

504. nitric oxide dioxygenase, EC 1.14.12.17
   Nicotinamide adenine dinucleotide - reduced + 2 Nitric oxide + 2 O2 => H+ + Nicotinamide adenine dinucleotide + 2 Nitrate  (cytoplasm)
   Genes: hmpA1 or hmpA2

505. nitric oxide dioxygenase, EC 1.14.12.17
   Nicotinamide adenine dinucleotide phosphate - reduced + 2 Nitric oxide + 2 O2 => H+ + Nicotinamide adenine dinucleotide phosphate + 2 Nitrate  (cytoplasm)
   Genes: hmpA1 or hmpA2

506. adentylate kinase (GTP, irreversible), EC 2.7.4.10, 2.7.4.4
   AMP + GTP => ADP + GDP  (cytoplasm)
   Genes: adk

507. ATP amine hydrolysis (spontaneous), EC 3.5.4.18
   ATP + H2O + H+ => ITP + Ammonium  (cytoplasm)
   Genes: none (spontaneous)

508. adentylate kinase (ITP, irreversible)
   AMP + ITP => ADP + IDP  (cytoplasm)
   Genes: adk

509. dATP amine hydrolysis (spontaneous)
   dATP + H2O + H+ => dITP + Ammonium  (cytoplasm)
   Genes: none (spontaneous)

510. guanylate kinase (GMP:dATP, irreversible), EC 2.7.4.8
   dATP + GMP => dADP + GDP  (cytoplasm)
   Genes: gmk

511. GTP amine hydrolysis (spontaneous)
   GTP + H2O + H+ => Ammonium + XTP  (cytoplasm)
   Genes: none (spontaneous)

512. 5'-nucleotidase (dIMP), EC 3.1.3.5
   dIMP + H2O => Deoxyinosine + Phosphate  (extracellular)
   Genes: SCD84.19

513. Nucleoside triphosphate pyrophosphorylase (datp), EC 3.6.1.19
   dATP + H2O => dAMP + H+ + Diphosphate  (cytoplasm)
   Genes: SCE41.09c

514. Nucleoside triphosphate pyrophosphorylase (dttp), EC 3.6.1.19
   dTTP + H2O => dTMP + H+ + Diphosphate  (cytoplasm)
   Genes: SCE41.09c

515. Nucleoside triphosphate tripolyhydrolase, EC 3.1.5.1
   GTP + H2O => Guanosine + Inorganic triphosphate  (cytoplasm)
   Genes: SC7A8.09c

516. adenylate kinase (Inorganic triphosphate, irreversible), EC 2.7.4.3
   AMP + Inorganic triphosphate => ADP + Diphosphate  (cytoplasm)
   Genes: adk

517. polyphosphate kinase, EC 2.7.4.1
   ATP + Diphosphate <=> ADP + Inorganic triphosphate  (cytoplasm)
   Genes: SCO4145

518. thymidylate synthase (Flavin-dependent), EC 2.1.1.45
   dUMP + Reduced FMN + 5,10-Methylenetetrahydrofolate => dTMP + FMN + 5,6,7,8-Tetrahydrofolate  (cytoplasm)
   Genes: thyX

519. phosphogluconate dehydrogenase (NAD), EC 1.1.1.343
   6-Phospho-D-gluconate + Nicotinamide adenine dinucleotide => CO2 + Nicotinamide adenine dinucleotide - reduced + D-Ribulose 5-phosphate  (cytoplasm)
   Genes: SCO0975 or SCH18.14c or SC5A7.08c

520. phosphofructokinase (s7p), EC 2.7.1.11
   ATP + Sedoheptulose 7-phosphate => ADP + H+ + Sedoheptulose 1,7-bisphosphate  (cytoplasm)
   Genes: SCO5426 or SCO2119 or SCO1214

521. Tag O reaction for initiation of teichoic acid
   2 H2O + UDP-N-acetyl-D-glucosamine => N-Acetyl-D-glucosamine + 2 H+ + Phosphate + UMP  (cytoplasm)

522. glycerol teichoic acid synthesis (no sub, n=25)
   N-Acetyl-D-glucosamine + 25 CDPglycerol + UDP-N-acetyl-D-mannosamine => 25 CMP + glycerol teichoic acid (n=25), unlinked, unsubstituted + 26 H+ + UDP  (cytoplasm)

523. glycerol teichoic acid synthesis (n=25, glucose sub)
   N-Acetyl-D-glucosamine + 25 CDPglycerol + UDP-N-acetyl-D-mannosamine + 25 UDPglucose => 25 CMP + glycerol teichoic acid (n=25), unlinked, glucose substituted + 51 H+ + 26 UDP  (cytoplasm)

524. L-2-amino-3-oxobutanoate decarboxylation (spontaneous), EC 1.1.1.381
   L-2-Amino-3-oxobutanoate + H+ => Aminoacetone + CO2  (cytoplasm)
   Genes: none (spontaneous)

525. (R)-aminopropanol dehydrogenase, EC 1.1.1.75
   Aminoacetone + H+ + Nicotinamide adenine dinucleotide - reduced => 1-Aminopropan-2-ol + Nicotinamide adenine dinucleotide  (cytoplasm)

526. adenosylcobinamide-phosphate synthase, EC 6.3.1.10
   adenosyl-cobyric acid + 1-Aminopropan-2-ol + ATP => Adenosyl cobinamide + ADP + H+ + Phosphate  (cytoplasm)
   Genes: cobD

527. aconitate isomerase (spontaneous), EC 5.3.3.7
   trans-Aconitate <=> cis-Aconitate  (cytoplasm)
   Genes: none (spontaneous)

528. Trans-aconitate methyltransferase, EC 2.1.1.144
   trans-Aconitate + S-Adenosyl-L-methionine => E-3-carboxy-2-pentenedioate 6-methyl ester + S-Adenosyl-L-homocysteine  (cytoplasm)
   Genes: SCE66.11c

529. ATP maintenance requirement, EC 3.6.1.15, 3.6.1.3, 3.6.1.5
   ATP + H2O => ADP + H+ + Phosphate  (cytoplasm)

530. Peroxidase (multiple substrates), EC 1.11.1.21
   Hydrogen peroxide + Methanol => Formaldehyde + 2 H2O  (cytoplasm)
   Genes: cpeB

531. hydrogen peroxide reductase (thioredoxin), EC 1.11.1.15, 1.11.1.16
   Hydrogen peroxide + Reduced thioredoxin => 2 H2O + Oxidized thioredoxin  (cytoplasm)
   Genes: ((SCO2901 or SC9H11.07) and (SCO0885 or SCO3889 or SCO5419 or SCO5438)) or SCD6.22c

532. acetohydroxy acid isomeroreductase, EC 1.1.1.86
   (S)-2-Acetolactate + H+ + Nicotinamide adenine dinucleotide phosphate - reduced => (R)-2,3-Dihydroxy-3-methylbutanoate + Nicotinamide adenine dinucleotide phosphate  (cytoplasm)
   Genes: SCO5514 or SCO7154

533. ketol-acid reductoisomerase (2-Aceto-2-hydroxybutanoate), EC 1.1.1.86
   (S)-2-Aceto-2-hydroxybutanoate + H+ + Nicotinamide adenine dinucleotide phosphate - reduced => (R)-2,3-Dihydroxy-3-methylpentanoate + Nicotinamide adenine dinucleotide phosphate  (cytoplasm)
   Genes: SCO5514 or SCO7154

534. 2-oxoisovalerate dehydrogenase (acylating; 4-methyl-2-oxopentaoate), EC 1.2.1.25
   4-Methyl-2-oxopentanoate + Coenzyme A + Nicotinamide adenine dinucleotide => CO2 + Isovaleryl-CoA + Nicotinamide adenine dinucleotide - reduced  (cytoplasm)
   Genes: ((SCO3816 and SCO3817) or (SCO3830 and SCO3831)) and (SCO3815 or SCO3829) and (SCM1.17c or SCO2180 or SCK13.11)

535. 2-oxoisovalerate dehydrogenase (acylating; 3-methyl-2-oxobutanoate), EC 1.2.1.25
   3-Methyl-2-oxobutanoate + Coenzyme A + Nicotinamide adenine dinucleotide => CO2 + Isobutyryl-CoA + Nicotinamide adenine dinucleotide - reduced  (cytoplasm)
   Genes: ((SCO3816 and SCO3817) or (SCO3830 and SCO3831)) and (SCO3815 or SCO3829) and (SCM1.17c or SCO2180 or SCK13.11)

536. isobutyryl-CoA mutase (irreversible), EC 5.4.99.13
   Isobutyryl-CoA => Butanoyl-CoA  (cytoplasm)
   Genes: SCO5415 and (SCO4800 or SC3D9.01)

537. acyl-CoA dehydrogenase (Isobutiryl-CoA), EC 1.3.99.12
   Flavin adenine dinucleotide oxidized + Isobutyryl-CoA => 2-Methylprop-2-enoyl-CoA + Flavin adenine dinucleotide reduced  (cytoplasm)
   Genes: SCO2779

538. 2-oxoisovalerate dehydrogenase (acylating; 3-methyl-2-oxopentanoate), EC 1.2.1.25
   (S)-3-Methyl-2-oxopentanoate + Coenzyme A + Nicotinamide adenine dinucleotide => 2-Methylbutanoyl-CoA + CO2 + Nicotinamide adenine dinucleotide - reduced  (cytoplasm)
   Genes: ((SCO3816 and SCO3817) or (SCO3830 and SCO3831)) and (SCO3815 or SCO3829) and (SCM1.17c or SCO2180 or SCK13.11)

539. acyl-CoA dehydrogenase (2-Methyl-butanoyl-CoA), EC 1.3.99.2
   2-Methylbutanoyl-CoA + Flavin adenine dinucleotide oxidized => trans-2-Methylbut-2-enoyl-CoA + Flavin adenine dinucleotide reduced  (cytoplasm)
   Genes: SCO2779

540. 2-deoxy-D-gluconate 3-dehydrogenase, EC 1.1.1.125
   2-Deoxy-D-gluconate + Nicotinamide adenine dinucleotide => 2-Dehydro-3-deoxy-D-gluconate + H+ + Nicotinamide adenine dinucleotide - reduced  (cytoplasm)
   Genes: SCE65.12c

541. UDP-glucose 4-epimerase, EC 5.1.3.2
   dTDPglucose <=> dTDP-galactose + H+  (cytoplasm)
   Genes: SCO2988 or SCO3137 or SCE68.24c or SCH22A.17

542. D-lyxose ketol-isomerase, EC 5.3.1.15
   L-Lyxose <=> D-Lyxose  (cytoplasm)

543. Dihydrolipoamide dehydrogenase, EC 1.8.1.4
   dihydrolipoamide + Nicotinamide adenine dinucleotide <=> H+ + lipoamide + Nicotinamide adenine dinucleotide - reduced  (cytoplasm)
   Genes: SCM1.17c or SCO2180 or SCK13.11

544. Aldehyde dehydrogenase (NAD+)
   ATP + Coenzyme A + Methylmalonate => AMP + (R)-Methylmalonyl-CoA + Diphosphate  (cytoplasm)
   Genes: SCC24.15

545. 2-Deoxy-5-keto-D-gluconic acid 6-phosphate Dihydroxyacetone phosphate lyase
   5-dehydro-2-deoxy-D-gluconate 6-phosphate => Glyceraldehyde 3-phosphate + Malonate semialdehyde  (cytoplasm)

546. Nicotinate phosphoribosyltransferase, EC 2.4.2.11
   H+ + Nicotinate + 5-Phospho-alpha-D-ribose 1-diphosphate => Nicotinate D-ribonucleotide + Diphosphate  (cytoplasm)
   Genes: SCJ1.20 or SCE19A.17

547. L-aspartate oxidase, EC 1.4.3.16
   L-Aspartate + Flavin adenine dinucleotide oxidized => Flavin adenine dinucleotide reduced + Iminoaspartate  (cytoplasm)
   Genes: SCO3382

548. L-aspartate oxidase, EC 1.4.3.16
   L-Aspartate + Ubiquinone => Iminoaspartate + ubiquinol-8  (cytoplasm)
   Genes: SCO3382

549. NADH dehydrogenase (ubiquinone), EC 1.6.5.3
   H+ + Nicotinamide adenine dinucleotide - reduced + Ubiquinone => Nicotinamide adenine dinucleotide + ubiquinol-8  (cytoplasm)
   Genes: SCO4562 and SCO4599 and SCO4563 and SCO4564 and SCO3392 and SCO4565 and SCO4566 and SCO4600 and SCO4567 and SC4B5.10c and SCO4568 and SCO4569 and SCO4602 and SCO4570 and SCO4603 and SCO4571 and SCO4604 and SCO4572 and SCO4605 and SCO4573 and SCO4606 and SC6F7.07 and SCO4574 and SCO4607 and SCO4575 and SCO4608

550. (S)-2-hydroxy-acid oxidase, EC 1.1.3.15
   Glycolate + Ubiquinone => Glyoxylate + ubiquinol-8  (cytoplasm)
   Genes: SCE19A.25c or SCE63.05

551. catalase, EC 1.11.1.6
   Ethanol + Hydrogen peroxide => Acetaldehyde + 2 H2O  (cytoplasm)
   Genes: katA or cpeB or catB or SC2G5.25c or SCO7590

552. naphthoate synthase, EC 4.1.3.36
   o-Succinylbenzoyl-CoA => Coenzyme A + 1,4-Dihydroxy-2-naphthoate  (cytoplasm)

553. Glutamate-1-semialdehyde 2,1-aminomutase, EC 5.4.3.8
   L-Glutamate 5-semialdehyde => 5-Amino-4-oxopentanoate  (cytoplasm)
   Genes: SCF62.27 or SCO4469

554. uroporphyrin-III methyltransferase, EC 2.1.1.107
   S-Adenosyl-L-methionine + Uroporphyrinogen I => S-Adenosyl-L-homocysteine + H+ + Precorrin 1  (cytoplasm)
   Genes: SCL11.09c or SCE68.15c

555. uroporphyrin-III methyltransferase, EC 2.1.1.107
   S-Adenosyl-L-methionine + Precorrin 1 => S-Adenosyl-L-homocysteine + dihydrosirohydrochlorin  (cytoplasm)
   Genes: SCL11.09c or SCE68.15c

556. sirohydrochlorin cobaltochelatase, EC 4.99.1.3
   Co2+ + dihydrosirohydrochlorin => cobalt-precorrin 2 + 3 H+  (cytoplasm)
   Genes: SCI39.05

557. putative ferredoxin/ferredoxin-NADP reductase, EC 1.18.1.2
   2 Oxidized ferredoxin + Nicotinamide adenine dinucleotide phosphate - reduced => 2 Reduced ferredoxin + H+ + Nicotinamide adenine dinucleotide phosphate  (cytoplasm)
   Genes: SCF15.02

558. hydroxylated dihydrokalafungin dimerization
   2 Hydroxylated dihydrokalafungin + Nicotinamide adenine dinucleotide => Actinorhodin + H+ + Nicotinamide adenine dinucleotide - reduced  (cytoplasm)

559. Penicillin amidohydrolase, EC 3.5.1.11
   H2O + Penicillin G <=> 6-Aminopenicillanate + Phenylacetic acid  (cytoplasm)
   Genes: SCO3184 or SCO4049

560. fatty-acid-CoA thioesterase (decanoate), EC 3.1.2.2
   Decanoyl-CoA (n-C10:0CoA) + H2O => Coenzyme A + Decanoate (n-C10:0) + H+  (cytoplasm)
   Genes: SCG8A.07 or SCO2773

561. fatty-acid-CoA ligase (decanoate), EC 6.2.1.3
   ATP + Coenzyme A + Decanoate (n-C10:0) => AMP + Decanoyl-CoA (n-C10:0CoA) + Diphosphate  (cytoplasm)
   Genes: SC2G5.17 or SC2G5.16 or SC6G10.04 or SCC24.15 or SCC77.28c or SCC46.05c or SCE36.03 or 2SC10A7.10 or StBAC16H6.18c or SC4B5.02c or SC6F7.21 or SC7A12.11 or SCO4503 or SCO6790

562. fatty-acid-CoA thioesterase (octanoate)
   H2O + Octanoyl-CoA (n-C8:0CoA) => Coenzyme A + H+ + octanoate (n-C8:0)  (cytoplasm)
   Genes: SCG8A.07 or SCO2773

563. fatty-acid-CoA ligase (octanoate), EC 6.2.1.3
   ATP + Coenzyme A + octanoate (n-C8:0) => AMP + Octanoyl-CoA (n-C8:0CoA) + Diphosphate  (cytoplasm)
   Genes: SC2G5.17 or SC2G5.16 or SC6G10.04 or SCC24.15 or SCC77.28c or SCC46.05c or SCE36.03 or 2SC10A7.10 or StBAC16H6.18c or SC4B5.02c or SC6F7.21 or SC7A12.11 or SCO4503 or SCO6790

564. Octanoate non-lipoylated apo domain ligase
   ATP + H+ + octanoate (n-C8:0) => AMP + Protein N6-(octanoyl)lysine + Diphosphate  (cytoplasm)
   Genes: SC1A6.12c

565. flavin reductase, EC 6.2.1.1
   H+ + Nicotinamide adenine dinucleotide phosphate - reduced + Riboflavin => Nicotinamide adenine dinucleotide phosphate + Reduced riboflavin  (cytoplasm)
   Genes: SCBAC1A6.26c

566. ferricoelichelin reductase
   2 Ferricoelichelin + Reduced riboflavin => 2 Coelichelin (unloaded) + 2 Fe2+ + 2 H+ + Riboflavin  (cytoplasm)

567. ferrioxamine B reductase
   2 Ferrioxamine B + Reduced riboflavin => 2 Fe2+ + 2 Ferrioxamine B (unloaded) + 2 H+ + Riboflavin  (cytoplasm)

568. ferrioxamine E reductase
   2 Ferrioxamine E + Reduced riboflavin => 2 Fe2+ + 2 Ferrioxamine E (unloaded) + 2 H+ + Riboflavin  (cytoplasm)

569. 2C-methyl-D-erythritol 2,4 cyclodiphosphate dehydratase, EC 1.17.4.3
   2-C-methyl-D-erythritol 2,4-cyclodiphosphate + Nicotinamide adenine dinucleotide - reduced => 1-hydroxy-2-methyl-2-(E)-butenyl 4-diphosphate + H2O + Nicotinamide adenine dinucleotide  (cytoplasm)
   Genes: ispG or ispG

570. (E)-4-hydroxy-3-methylbut-2-en-1-yl-diphosphate:oxidized flavodoxin oxidoreductase, EC 1.17.7.3
   Oxidized flavodoxin + 1-hydroxy-2-methyl-2-(E)-butenyl 4-diphosphate + H2O + H+ <=> 2-C-methyl-D-erythritol 2,4-cyclodiphosphate + Reduced flavodoxin  (cytoplasm)
   Genes: ispG or ispG

571. cytochrome aa3 oxidase (2 protons), EC 1.9.3.1
   2 Ferrocytochrome c + 0.5 O2 => 2 Ferricytochrome c + H2O  (cytoplasm)
   Genes: SCC22.16c and SCO2156 and (SCO7234 or SCO2155) and SCO2151 and SCC22.12

572. Ubiquinol:ferricytochrome-c oxidoreductase
   2 Ferricytochrome c + ubiquinol-8 <=> 2 Ferrocytochrome c + Ubiquinone  (cytoplasm)
   Genes: SCO2150 and SCO2149 and (qcrB3 or SCO2148 or SCO7120)

573. [L-glutamate:ammonia ligase (ADP-forming)]-O4-(5'-adenylyl)-L-tyrosine:phosphate adenylyltransferase, EC 2.7.7.89
   Adenylyl-[L-glutamate:ammonia ligase (ADP-forming)] + Phosphate => ADP + [L-Glutamate:ammonia ligase (ADP-forming)]  (cytoplasm)
   Genes: SCO2234

574. ATP:[L-glutamate:ammonia ligase (ADP-forming)] adenylyltransferase, EC 2.7.7.42
   ATP + [L-Glutamate:ammonia ligase (ADP-forming)] => Adenylyl-[L-glutamate:ammonia ligase (ADP-forming)] + Diphosphate  (cytoplasm)
   Genes: SCO2234